MNXR204267: reaction in the MetaNetX namespace

Reaction: hexadecanoyl-CoA (MNXM1106160) = R total 3 Coenzyme A (MNXM1563870)
Not balanced or not checked.
Compounds:
- hexadecanoyl-CoA (MNXM1106160; chebi:57379), C37H62N7O17P3S, charge -4, SMILES CCCCCCCCCCCCCCCC(=O)SCCNC(=O)CCNC(=O)[C@H](O)C(C)(C)COP(=O)([O-])OP(=O)([O-])OC[C@H]1O[C@@H](N2C=NC3=C2N=CN=C3N)[C@H](O)[C@@H]1OP(=O)([O-])[O-]
- R total 3 Coenzyme A (MNXM1563870; vmhM:Rtotal3coa), C22H31N7O17P3S*, charge -4, SMILES [*]C(=O)SCCNC(=O)CCNC(=O)[C@H](O)C(C)(C)COP(=O)([O-])OP(=O)([O-])OC[C@H]1O[C@@H](N2C=NC3=C(N)N=CN=C32)[C@H](O)[C@@H]1OP(=O)([O-])[O-]

The same reaction in each source database:
- VMH ARTPLM3: R total 3 Coenzyme A => Palmitoyl-CoA (n-C16:0CoA)
- VMH ARTPLM3m: R total 3 Coenzyme A => Palmitoyl-CoA (n-C16:0CoA)
